Simplified depiction of the influence of the OsAnt1:HvAlaAT transgene on the carbon and nitrogen metabolism pathway, consisting of glycolysis, TCA cycle, and GABA shunt
Improving Nitrogen Use Efficiency Through Overexpression of Alanine Aminotransferase in Rice, Wheat, and Barley. Jingwen Tiong, et al. Front Plant Sci. 2021;12:628521. PMC7875890, F7

Simplified depiction of the influence of the OsAnt1:HvAlaAT transgene on the carbon and nitrogen metabolism pathway, consisting of glycolysis, TCA cycle, and GABA shunt. Increased gene activities are indicated with green arrows. Heatmaps of metabolites of the shoot and root where both transgenic lines show significant differences to WT in low N (0.5 mM N) and high N (2.5 mM N) are presented. Metabolite levels were processed by median normalization, log-transformed, and auto-scaling with MetaboAnalyst (). Processes associated with certain metabolites were also presented (Acetyl-CoA, Citrate, and Succinate), with dotted arrows linking the aforementioned metabolites to represent either an end product (arrow direction toward it) or a substrate/catalyst (arrow direction away from it).

Text mining of the figure suggests these Homo sapiens genes: NOS3, NANOS3, GNAS, GNAL, BRCA2, FANCD2, PSEN1, GAD1, GAD2, MTG1, ABAT
